MNXR122148: RXN-8125.c

Reaction: H(+) (MNXM1) + dimethyl sulfide (MNXM444) + a [Co(I) methanethiol-specific corrinoid protein] (MNXM7546) = methanethiol (MNXM652) + a [methyl-Co(III) methanethiol-specific corrinoid protein] (MNXM7530)
Mass and charge balanced.
Compounds:
- H(+) (MNXM1; mnx:PROTON), H, charge 1, SMILES [H+]
- dimethyl sulfide (MNXM444; chebi:17437), C2H6S, charge 0, SMILES CSC
- a [Co(I) methanethiol-specific corrinoid protein] (MNXM7546; metacycM:MtsB-Proteins), C54H79CoN14O9*2, charge 0, SMILES [*]N[C@@H](CC1=CNC=[N+]1[Co-4]123N4C5=C(C)C6=[N+]1C(=CC1=[N+]2C(=C(C)C2=[N+]3[C@@](C)([C@H]4[C@H](CC(N)=O)[C@@]5(C)CCC(=O)NC[C@@H](C)O)[C@@](C)(CC(N)=O)[C@@H]2CCC(N)=O)[C@@](C)(CC(N)=O)[C@@H]1CCC(N)=O)C(C)(C)[C@@H]6CCC(N)=O)C([*])=O
- methanethiol (MNXM652; chebi:16007), CH4S, charge 0, SMILES [H]SC([H])([H])[H]
- a [methyl-Co(III) methanethiol-specific corrinoid protein] (MNXM7530; metacycM:Methylated-MtsB-Proteins), C55H82CoN14O9*2, charge 1, SMILES [*]N[C@@H](CC1=CNC=[N+]1[Co-3]123(C)N4C5=C(C)C6=[N+]1C(=CC1=[N+]2C(=C(C)C2=[N+]3[C@@](C)([C@H]4[C@H](CC(N)=O)[C@@]5(C)CCC(=O)NC[C@@H](C)O)[C@@](C)(CC(N)=O)[C@@H]2CCC(N)=O)[C@@](C)(CC(N)=O)[C@@H]1CCC(N)=O)C(C)(C)[C@@H]6CCC(N)=O)C([*])=O
EC numbers: 2.1.1.251 (methylated-thiol--coenzyme M methyltransferase)

The same reaction in each source database:
- MetaCyc RXN-8125: dimethyl sulfide + a [Co(I) methanethiol-specific corrinoid protein] + H+ <=> methanethiol + a [methyl-Co(III) methanethiol-specific corrinoid protein]
- ModelSEED rxn24637 (RXN-8125.c): H+ + Methyl sulfide + MtsB-Proteins = MTTL + Methylated-MtsB-Proteins
